Relations of Homo sapiens CHST5 in Comparative Toxicogenomics Database, through Pathway Commons
Pathway Commons computed the links between genes from records about chemicals. Many just mean that two genes share a chemical or a treatment in the cited papers.

CHST5 is affected by 17beta-estradiol [PMID 17982697]; Arsenic Trioxide [PMID 25258189]; CGP 52608 [PMID 28238834]; N(alpha)-methyl-L-tryptophan [PMID 31054353]; benzo[a]pyrene [PMID 20064835, 22316170, 27901495]; cisplatin [PMID 21858171]; parathion [PMID 17982697]; piroxicam [PMID 21858171]; quercetin [PMID 19207037]; valproic acid [PMID 29154799].
CHST5 is in a complex with RORA.